Lcat (MGI:MGI:96755)
GO-CAM causal activity model. Organism: Mus musculus.

Annotated activities:
- Lcat acts causally upstream of or within cholesterol transport [PMID 10559507]
- Lcat acts causally upstream of or within lipoprotein biosynthetic process [PMID 16245952]
- Lcat acts causally upstream of or within cholesterol metabolic process [PMID 10559507]
- Lcat has phosphatidylcholine-sterol O-acyltransferase activity [PMID 16245952]
Other statements:
- Lcat (located in extracellular region) [PMID 10549415]